Regulon: MtlR regulon
Organism: Streptococcus gallolyticus UCN34
Source: RegPrecise 3
Regulator type: Transcription factor
Regulation mode: activator
Size: 4 genes in 1 operons
Method: comparative genomics reconstruction; positions are relative to the first gene's start codon
Biological process: Mannitol utilization
Effector: MtlA, mannitol-specific enzyme IICB PTS component; HPr, phosphocarrier protein
Regulator family: BglG
Regulator locus tag: GALLO_0994
Regulog: MtlR - Streptococcaceae

Regulated operons:
Operon mtlA-mtlR-mtlF-mtlD
  Site: TTTGTCACAAATTTTGTGACAAA at -87 (score 7.2)
  mtlA (GALLO_0993): PTS system, mannitol-specific IIB component (EC 2.7.1.69) / PTS system, mannitol-specific IIC component (EC 2.7.1.69)
  mtlR (GALLO_0994): Mannitol utilization transcription activator MtlR, BglG family
  mtlF (GALLO_0995): PTS system, mannitol-specific IIA component (EC 2.7.1.69)
  mtlD (GALLO_0996): Mannitol-1-phosphate 5-dehydrogenase (EC 1.1.1.17)
